Pathway: mycolic acid biosynthesis
Organism: Mycobacterium leprae (strain TN)

Class: Lipid metabolism

Member: Biotin-dependent acetyl-/propionyl-coenzyme A carboxylase beta5 subunit, gene accD5 (ML0731), UniProt P53002, EC 2.1.3.15, 2.1.3.-
  N(6)-carboxybiotinyl-L-lysyl-[protein] + acetyl-CoA => N(6)-biotinyl-L-lysyl-[protein] + malonyl-CoA [RHEA:54728]
  N(6)-carboxybiotinyl-L-lysyl-[protein] + propanoyl-CoA => methylmalonyl-CoA + N(6)-biotinyl-L-lysyl-[protein] [RHEA:66612]
  Function: Component of a biotin-dependent acyl-CoA carboxylase complex. This subunit transfers the CO2 from carboxybiotin to the CoA ester substrate. When associated with the alpha3 subunit AccA3, is involved in the carboxylation of acetyl-CoA and propionyl-CoA.
  Evidence for the pathway: by similarity
Member: Biotin-dependent acyl-coenzyme A carboxylase alpha3 subunit, gene bccA (ML0726), UniProt P46392, EC 6.3.4.14
  N(6)-biotinyl-L-lysyl-[protein] + hydrogencarbonate + ATP => N(6)-carboxybiotinyl-L-lysyl-[protein] + ADP + phosphate + H(+) [RHEA:13501]
  Cofactors: Mg(2+), Mn(2+), biotin
  Evidence for the pathway: by similarity
Member: Cyclopropane mycolic acid synthase 2, gene cmaA2 (ML2426), UniProt Q49807, EC 2.1.1.79
  a 1-acyl-2-(9Z)-enoyl-sn-glycero-3-phospholipid + S-adenosyl-L-methionine = a 1-acyl-2-(9-cyclopronane)-acyl-sn-glycero-3-phospholipid + S-adenosyl-L-homocysteine + H(+) [RHEA:11988]
  Location: Cytoplasm
Member: 3-oxoacyl-[acyl-carrier-protein] synthase 1, gene kasA (ML1655), UniProt Q9CBS7, EC 2.3.1.293
  an ultra-long-chain mono-unsaturated fatty acyl-[ACP] + malonyl-[ACP] + H(+) => a 3-oxo-ultra-long-chain mono-unsaturated fatty acyl-[ACP] + holo-[ACP] + CO2 [RHEA:65312]
  Location: Cytoplasm
  Evidence for the pathway: by similarity
Member: 3-oxoacyl-[acyl-carrier-protein] synthase 2, gene kasB (ML1656), UniProt O69473, EC 2.3.1.294
  an ultra-long-chain di-unsaturated fatty acyl-[ACP] + malonyl-[ACP] + H(+) => a 3-oxo-ultra-long-chain di-unsaturated fatty acyl-[ACP] + holo-[ACP] + CO2 [RHEA:65308]
  Location: Cytoplasm
  Evidence for the pathway: by similarity
